# Congenital systemic glutamine deficiency
KEGG disease H00923
Also called: Glutamine synthetase deficiency
Category: Inherited metabolic disorder

Congenital systemic glutamine deficiency (CSGD) is a rare developmental disorder with severe brain malformation resulting in multi-organ failure and neonatal death. Glutamine synthetase plays a major role in ammonia detoxification, interorgan nitrogen flux, acid-base homeostasis, and cell signaling. It has been reported that glutamine was largely absent from affected patients serum, urine, and cerebrospinal fluid.

Genes:
  GLUL (glutamate-ammonia ligase)

Pathways:
  Alanine, aspartate and glutamate metabolism (hsa00250)
  Nitrogen metabolism (hsa00910)
  Glutamatergic synapse (hsa04724)
  GABAergic synapse (hsa04727)

Networks:
  Neuroactive ligand signaling (nt06544)

Parent group:
  Secondary hyperammonemia

Classification:
  Human diseases in ICD-11 classification > 05 Endocrine, nutritional or metabolic diseases > Metabolic disorders > Inborn errors of metabolism > 5C50  Inborn errors of amino acid or other organic acid metabolism
  Pathway-based classification of diseases > Cellular process > nt06544  Neuroactive ligand signaling

Cross-references:
  ICD-11: 5C50.Y
  MeSH: C536832
  OMIM: 610015

References:
  Haberle J et al. Inborn error of amino acid synthesis: human glutamine synthetase deficiency. J Inherit Metab Dis 29:352-8 (2006) doi:10.1007/s10545-006-0256-5
  Rose C and Jalan R. Congenital glutamine deficiency with glutamine synthetase mutations. N Engl J Med 354:1093-4; author reply 1093-4 (2006) doi:10.1056/NEJMc053332
